Causal activity model. Organism: Danio rerio.

1. activity of clasp2 [mutant phenotype: PMID 35705037]
   is causally upstream of or within hematopoietic stem cell homeostasis [mutant phenotype: PMID 35705037]
Other statements:
- clasp2
- hematopoietic stem cell homeostasis
- molecular_function

Gene products: clasp2

Model: Hematopoietic stem cell homeostasis enabled by clasp2 Drer